enabled by AAP1 Scer
Organism: Saccharomyces cerevisiae S288C
Type: Gene Ontology causal activity model

Activities:
1. aminopeptidase activity, enabled by AAP1 [PMID 8100228]
   part of: proteolysis [PMID 8100228]

Gene products: AAP1